Automatic matches of the figure's words to Homo sapiens gene names (unchecked): GAMT, GATM, ARG2, NAGS, ACD, MDH2, OTC
Automatic matches of the figure's words to Mus musculus gene names (unchecked): Gamt, Gatm, Arg2, Nags, Acd, Mdh2, H20, Otc

Caption: The red bar indicates the average concentrations of unstimulated (left) and stimulated (right) saliva. To clearly visualize the data, these data were divided by the average of unstimulated saliva.
Paper: Effect of masticatory stimulation on the quantity and quality of saliva and the salivary metabolomic profile. Nobuyuki Okuma, et al. PLoS One. 2017;12(8):e0183109. PMC5557591, F5
Pathway figure: Effect of masticatory stimulation on the quantity and quality of saliva and the salivary metabolomic profile
